akt1 (ZFIN:ZDB-GENE-130730-1)
GO-CAM causal activity model. Organism: Danio rerio.

Annotated activities:
- akt1 acts causally upstream of or within negative regulation of neuron differentiation [PMID 23342113]